pyruvate decarboxylation to acetyl CoA II

Source: MetaCyc pathway diagram

Processes:
1. pyruvate + coenzyme A + NADP+ <=> CO2 + NADPH + acetyl-CoA
   catalysed by: pyruvate dehydrogenase (NADP+)

Identifier: PWY-6970
